Pathway figure: Formation of AGEs via Wolff'-, Namiki- and Hodge-pathway
Paper: Role of advanced glycation end products in cellular signaling. Christiane Ott, et al. Redox Biol. 2014;2:411-429. PMC3949097, F2
Automatic matches of the figure's words to Homo sapiens gene names (unchecked): BCR, RNH1

Caption: Formation of AGEs via Wolff'-, Namiki- and Hodge-pathway. Autoxidation of monosaccharides or carbonyl compounds (Wolff' pathway), aldimins (Namiki-pathway) or Amadori products (Hodge-pathway) via transition metals or ROS can lead directly to the formation of RCCs and in further reaction to AGEs (modified from ).
